ModelSEED biochemistry: compounds

CX-516 (cpd09508): formula C14H15N3O, charge 0, mass 241.0; SMILES O=C(c1ccc2nccnc2c1)N1CCCCC1; InChIKey ANDGGVOPIJEHOF-UHFFFAOYSA-N; synonyms 1-Piperidinyl-6-quinoxalinyl-methanone; Ampalex; KEGG C13675
LY395153 (cpd09509): formula C19H24N2O3S, charge 0, mass 360.0; SMILES CC(CNS(=O)(=O)C(C)C)c1ccc(NC(=O)c2ccccc2)cc1; InChIKey SQLIWPPPMPRBNN-UHFFFAOYSA-N; KEGG C13676
MBTA (cpd09510): formula C14H17IN2O2, charge 0, mass 127.0; SMILES C[N+](C)(C)Cc1ccc(N2C(=O)C=CC2=O)cc1.[I-]; InChIKey CYQZRTCPSJCHIO-UHFFFAOYSA-M; synonyms 4-(N-Maleimido)benzyltrimethylammonium iodide; KEGG C13677
MPTA (cpd09511): formula C13H15IN2O2, charge 0, mass 127.0; SMILES C[N+](C)(C)c1ccc(N2C(=O)C=CC2=O)cc1.[I-]; InChIKey BFXYMHXQRLNFAF-UHFFFAOYSA-M; synonyms 4-(N-Maleimido)phenyltrimethylammonium iodide; KEGG C13678
DAPA (cpd09512): formula C20H30Cl2N8, charge 2, mass 380.0; SMILES N#[N+]N=C1C=CC[N+](CCCCCCCCCC[N+]2=CC(=N[N+]#N)C=CC2)=C1.[Cl-].[Cl-]; InChIKey YJXNCLFFJGCZAU-UHFFFAOYSA-L; synonyms Bis(3-azidopyridinium)-1,10-decane perchlorate; KEGG C13679
Lophotoxin (cpd09513): formula C22H24O8, charge 0, mass 430.0; SMILES C=C(C)[C@@H]1Cc2oc(cc2C=O)[C@@H]2O[C@]2(C)C[C@H]2OC(=O)[C@@]3(O[C@H]23)[C@@H](OC(C)=O)C1; InChIKey KGRIGHVGXOOCOY-ALYDTWDZSA-N; KEGG C13680
DDF (cpd09514): formula C8H10BF4N3, charge 0, mass 235.0; SMILES [F-][B+3]([F-])([F-])[F-].CN(C)c1ccc(cc1)[N+]#N; InChIKey KLSVPEXDCDPIFD-UHFFFAOYSA-N; synonyms 4-Dimethylaminobenzenediazonium fluoroborate; p-N,N-(Dimethylamino)phenyldiazonium fluoroborate; KEGG C13681
Dihydro-beta-erythroidine (cpd09515): formula C16H22NO3, charge 1, mass 275.0; SMILES CO[C@H]1CC=C2CC[NH+]3CCC4=C(CC(=O)OC4)[C@]23C1; InChIKey ALSKYCOJJPXPFS-BBRMVZONSA-O; KEGG C13682
Histrionicotoxin (cpd09516): formula C19H26NO, charge 1, mass 283.0; SMILES C#C/C=C/C[C@@H]1CCC[C@]2(CCC[C@H](O)[C@H]2/C=C/C#C)[NH2+]1; InChIKey JBRYWENFVHQBGY-GFSCOHCQSA-O; KEGG C13683
Clindamycin hydrochloride (cpd09517): formula C18H34Cl2N2O5S, charge 0, mass 424.0; SMILES CCC[C@@H]1C[C@@H](C(=O)N[C@@H]([C@H]2O[C@H](SC)[C@H](O)[C@@H](O)[C@H]2O)[C@H](C)Cl)[NH+](C)C1.[Cl-]; InChIKey AUODDLQVRAJAJM-XJQDNNTCSA-N; KEGG C13684
Cunaniol (cpd09519): formula C14H14O2, charge 0, mass 214.0
delta-Guanidinovaleric acid (cpd09520): formula C6H13N3O2, charge 0, mass 159.0; SMILES NC(=[NH2+])NCCCCC(=O)[O-]; InChIKey UKUBCVAQGIZRHL-UHFFFAOYSA-N; synonyms 5-guanidinopentanoic acid; DGVA; delta-guanidinovalerate; KEGG C13688; MetaCyc CPD-6942
m-Benzenesulfonium diazonium chloride (cpd09521): formula C6H4ClN2O3S, charge -1, mass 35.0; SMILES N#[N+]c1ccccc1S(=O)(=O)[O-].[Cl-]; InChIKey VVIIRGAZGBCWCA-UHFFFAOYSA-M; KEGG C13689
Dopamine 3-O-sulfate (cpd09522): formula C8H11NO5S, charge 0, mass 233.0; SMILES [NH3+]CCc1ccc(O)c(OS(=O)(=O)[O-])c1; InChIKey NZKRYJGNYPYXJZ-UHFFFAOYSA-N; synonyms 4-(2-aminoethyl)-1,2-benzenediol 2-(hydrogen sulfate); 5-(2-aminoethyl)-2-hydroxyphenyl hydrogen sulfate; 5-(2-azaniumylethyl)-2-hydroxyphenyl sulfate; Dopamine 3-sulfate; dopamine 3-monosulfate zwitterion; dopamine 3-sulfate zwitterion; KEGG C13690; MetaCyc CPD-7649; ChEBI 133524; BiGG dopasf; reaction: Adenosine 3-5-bisphosphate + H+ + Dopamine 3-O-sulfate => 3-phosphoadenylylsulfate + Dopamine (rxn27002)
Dopamine 4-O-sulfate (cpd09523): formula C8H11NO5S, charge 0, mass 233.0; SMILES [NH3+]CCc1ccc(OS(=O)(=O)[O-])c(O)c1; InChIKey DEKNNWJXAQTLFA-UHFFFAOYSA-N; synonyms 4-(2-azaniumylethyl)-2-hydroxyphenyl sulfate; dopamine 4-monosulfate zwitterion; dopamine 4-sulfate zwitterion; KEGG C13691; ChEBI 133529; reaction: Adenosine 3-5-bisphosphate + H+ + Dopamine 4-O-sulfate => 3-phosphoadenylylsulfate + Dopamine (rxn56418)
Pentetrazol (cpd09524): formula C6H10N4, charge 0, mass 138.0; SMILES C1CCc2nnnn2CC1; InChIKey CWRVKFFCRWGWCS-UHFFFAOYSA-N; synonyms Pentylenetetrazole; KEGG C13692
THIP (cpd09525): formula C6H8N2O2, charge 0, mass 140.0; SMILES O=c1[n-]oc2c1CC[NH2+]C2; InChIKey ZXRVKCBLGJOCEE-UHFFFAOYSA-N; synonyms 4,5,6,7-Tetrahydroisoxazolo(5,4-c)pyridin-3-ol; Gaboxadol; KEGG C13693
Isoguvacine (cpd09526): formula C6H9NO2, charge 0, mass 126.0; SMILES O=C([O-])C1=CC[NH2+]CC1; InChIKey KRVDMABBKYMBHG-UHFFFAOYSA-N; KEGG C13694
ZAPA (cpd09527): formula C4H6N2O2S, charge 0, mass 146.0; SMILES NC(=[NH2+])S/C=C\C(=O)[O-]; InChIKey QEYNZJBVNYDZKZ-UPHRSURJSA-N; synonyms (Z)-3-((Aminoiminomethyl)thio)-2-propenoic acid; 3-((Aminoiminomethyl)thio)-2-propenoic acid; KEGG C13695
(+)-TACP (cpd09528): formula C6H11NO2, charge 0, mass 129.0; SMILES [NH3+][C@@H]1CC[C@@H](C(=O)[O-])C1; InChIKey MLLSSTJTARJLHK-RFZPGFLSSA-N; synonyms (+)-trans-(1S,3S)-3-Aminocyclopentane-1-carboxylic acid; trans-3-Aminocyclopentane-1-carboxylic acid; KEGG C13696
DPC (cpd09529): formula C13H10NO2, charge -1, mass 212.0; SMILES O=C([O-])c1ccccc1Nc1ccccc1; InChIKey ZWJINEZUASEZBH-UHFFFAOYSA-M; synonyms Diphenylamine-2-carboxylic acid; Fenamic acid; KEGG C13697
NFA (cpd09530): formula C13H8F3N2O2, charge -1, mass 281.0; SMILES O=C([O-])c1cccnc1Nc1cccc(C(F)(F)F)c1; InChIKey JZFPYUNJRRFVQU-UHFFFAOYSA-M; synonyms Niflumic acid; KEGG C13698
A9C (cpd09531): formula C15H9O2, charge -1, mass 221.0; SMILES O=C([O-])c1c2ccccc2cc2ccccc12; InChIKey XGWFJBFNAQHLEF-UHFFFAOYSA-M; synonyms 9-Anthroic acid; Anthracene-9-carboxylic acid; KEGG C13699
CPP (cpd09533): formula C9H8ClO3, charge -1, mass 199.0; SMILES CC(Oc1ccc(Cl)cc1)C(=O)[O-]; InChIKey DKHJWWRYTONYHB-UHFFFAOYSA-M; synonyms 2-(4-Chlorophenoxy)propionic acid; 2-(p-Chlorophenoxy)propionic acid; KEGG C13701
SITS (cpd09534): formula C17H12N2O7S3, charge -2, mass 452.0; SMILES CC(=O)Nc1ccc(/C=C/c2ccc(N=C=S)cc2S(=O)(=O)[O-])c(S(=O)(=O)[O-])c1; InChIKey YJCCSLGGODRWKK-NSCUHMNNSA-L; synonyms 4-Acetamido-4'-isothiocyanostilbene-2,2'-disulphonic acid; KEGG C13702
IAA-94 (cpd09535): formula C17H17Cl2O4, charge -1, mass 355.0; SMILES C[C@@]1(C2CCCC2)Cc2cc(OCC(=O)[O-])c(Cl)c(Cl)c2C1=O; InChIKey RNOJGTHBMJBOSP-KRWDZBQOSA-M; synonyms Indanyloxyacetic acid; KEGG C13703
TS-TM-calix(4)arene (cpd09536): formula C32H28O16S4, charge -4, mass 796.0; SMILES COc1c2cc(S(=O)(=O)[O-])cc1Cc1cc(S(=O)(=O)[O-])cc(c1OC)Cc1cc(S(=O)(=O)[O-])cc(c1OC)Cc1cc(S(=O)(=O)[O-])cc(c1OC)C2; InChIKey MAEQQHLPBNHRBX-UHFFFAOYSA-J; synonyms 5,11,17,23-Tetrasulfonato-25,26,27,28-tetramethoxy-calix(4)arene; KEGG C13704
NPPB (cpd09537): formula C16H15N2O4, charge -1, mass 299.0; SMILES O=C([O-])c1cc([N+](=O)[O-])ccc1NCCCc1ccccc1; InChIKey WBSMIPAMAXNXFS-UHFFFAOYSA-M; synonyms 5-Nitro-2-(3-phenylpropylamino)benzoic acid; KEGG C13705
DNDS (cpd09538): formula C14H8N2O10S2, charge -2, mass 428.0; SMILES O=[N+]([O-])c1ccc(/C=C/c2ccc([N+](=O)[O-])cc2S(=O)(=O)[O-])c(S(=O)(=O)[O-])c1; InChIKey UETHPMGVZHBAFB-OWOJBTEDSA-L; synonyms 4,4'-Dinitrostilbene-2,2'-disulfonic acid; KEGG C13706
RU-0211 (cpd09539): formula C20H31F2O5, charge -1, mass 389.0; SMILES CCCCC(F)(F)[C@@]1(O)CC[C@H]2[C@@H](CC(=O)[C@@H]2CCCCCCC(=O)[O-])O1; InChIKey WGFOBBZOWHGYQH-MXHNKVEKSA-M; synonyms Lubiprostone; KEGG C13707
IBMX (cpd09540): formula C10H13N4O2, charge -1, mass 222.0; SMILES CC(C)Cn1c(=O)n(C)c(=O)c2[n-]cnc21; InChIKey VUMQTMCALARJKY-UHFFFAOYSA-M; synonyms 3-Isobutyl-1-methyxanthine; 3-isobuthyl-1-methylxanthine; 3-isobutyl-1-methylxanthine; KEGG C13708; MetaCyc CPD-5461
CPX (cpd09541): formula C16H24N4O2, charge 0, mass 236.0; SMILES CCCn1c(=O)c2[nH]c(C3CCCC3)nc2n(CCC)c1=O; InChIKey FFBDFADSZUINTG-UHFFFAOYSA-N; synonyms 8-Cyclopentyl-1,3-dipropylxanthine; KEGG C13709
4-PIOL (cpd09542): formula C8H12N2O2, charge 0, mass 168.0; SMILES O=c1cc(C2CC[NH2+]CC2)o[n-]1; InChIKey YYOYGSTYWVHCJR-UHFFFAOYSA-N; synonyms 5-(4-Piperidyl)isoxazol-3-ol; KEGG C13710
Thio-THIP (cpd09543): formula C6H9N2OS, charge 1, mass 156.0; SMILES O=c1[nH]sc2c1CC[NH2+]C2; InChIKey DZYJTJJQGHXSFN-UHFFFAOYSA-O; synonyms 4,5,6,7-Tetrahydroisothiazolo[5,4-c]pyridin-3-ol; Thio-4,5,6,7-tetrahydroisoxazolo(5,4-c)pyridin-3-ol; KEGG C13711
5-alpha-THDOC (cpd09545): formula C21H34O3, charge 0, mass 334.0; SMILES C[C@]12CC[C@@H](O)C[C@@H]1CC[C@@H]1[C@@H]2CC[C@]2(C)[C@@H](C(=O)CO)CC[C@@H]12; InChIKey CYKYBWRSLLXBOW-GDYGHMJCSA-N; synonyms 3alpha,21-Dihydroxy-5alpha-pregnan-20-one; 5alpha-THDOC; Allotetrahydrodeoxycorticosterone; KEGG C13713; reaction: NADPH + H+ + Allopregnane-21-ol-3,20-dione <=> NADP + 5-alpha-THDOC (rxn14176)
alpha-EMGBL (cpd09546): formula C7H12O2, charge 0, mass 128.0; SMILES CCC1(C)CCOC1=O; InChIKey DRTXQTMTWPIHLI-UHFFFAOYSA-N; synonyms 2-Ethyl-2-methyl-4-butyrolactone; KEGG C13714
Miltirone (cpd09547): formula C19H22O2, charge 0, mass 282.0; SMILES C=C(C)c1cc2ccc3c(c2c(O)c1O)CCCC3(C)C; InChIKey VPJCTVQKHIFWKJ-UHFFFAOYSA-N; KEGG C13715
RO19-4603 (cpd09548): formula C15H17N3O3S, charge 0, mass 319.0; SMILES CN1Cc2c(C(=O)OC(C)(C)C)ncn2-c2ccsc2C1=O; InChIKey ZIGMMUKDYCABPW-UHFFFAOYSA-N; synonyms Ro 19-4603; KEGG C13716
beta-EMGBL (cpd09549): formula C7H12O2, charge 0, mass 128.0; SMILES CCC1(C)COC(=O)C1; InChIKey CHDAMWZEYINXCG-UHFFFAOYSA-N; synonyms beta-Ethyl-beta-methyl-gamma-butyrolactone; KEGG C13717
Dieldrin (cpd09550): formula C12H8Cl6O, charge 0, mass 378.0; SMILES ClC1=C(Cl)[C@]2(Cl)[C@@H]3[C@@H]4C[C@@H]([C@H]5O[C@@H]45)[C@@H]3[C@@]1(Cl)C2(Cl)Cl; InChIKey DFBKLUNHFCTMDC-PICURKEMSA-N; KEGG C13718
Nocodazole (cpd09551): formula C14H11N3O3S, charge 0, mass 301.0; SMILES COC(=O)Nc1nc2cc(C(=O)c3cccs3)ccc2[nH]1; InChIKey KYRVNWMVYQXFEU-UHFFFAOYSA-N; KEGG C13719
alpha-EMTBL (cpd09552): formula C7H12OS, charge 0, mass 144.0; SMILES CCC1(C)CCSC1=O; InChIKey PSYRIJIIQVMBLR-UHFFFAOYSA-N; synonyms alpha-Ethyl-alpha-methyl-thiobutyrolactone; KEGG C13720
Cyanotriphenylborate (cpd09553): formula C19H15BNNa, charge 0, mass 23.0; SMILES N#C[B-](c1ccccc1)(c1ccccc1)c1ccccc1.[Na+]; InChIKey QNLQNWKYDWFECJ-UHFFFAOYSA-N; KEGG C13721
Adenophostin B (cpd09554): formula C18H22N5O19P3, charge -6, mass 708.0; SMILES CC(=O)OC[C@H]1O[C@H](O[C@H]2[C@@H](OP(=O)([O-])[O-])[C@H](n3cnc4c(N)ncnc43)O[C@@H]2CO)[C@H](O)[C@@H](OP(=O)([O-])[O-])[C@@H]1OP(=O)([O-])[O-]; InChIKey ZYMMXLQDBUGSID-WKGHCRPTSA-H; KEGG C13722
Patent blue (cpd09555): formula C27H31N2NaO6S2, charge 0, mass 23.0; SMILES CCN(CC)c1ccc(C(=C2C=CC(=[N+](CC)CC)C=C2)c2ccc(S(=O)(=O)[O-])cc2S(=O)(=O)[O-])cc1.[Na+]; InChIKey SJEYSFABYSGQBG-UHFFFAOYSA-M; synonyms Blue VRS; KEGG C13725
Adenophostin A (cpd09556): formula C16H20N5O18P3, charge -6, mass 666.0; SMILES Nc1ncnc2c1ncn2[C@@H]1O[C@H](CO)[C@@H](O[C@H]2O[C@H](CO)[C@@H](OP(=O)([O-])[O-])[C@H](OP(=O)([O-])[O-])[C@H]2O)[C@H]1OP(=O)([O-])[O-]; InChIKey RENVITLQVBEFDT-MZQFDOALSA-H; KEGG C13727
4-AP (cpd09557): formula C5H7N2, charge 1, mass 95.0; SMILES Nc1cc[nH+]cc1; InChIKey NUKYPUAOHBNCPY-UHFFFAOYSA-O; synonyms 4-Aminopyridine; KEGG C13728
Pinacidil (cpd09558): formula C13H21N5O, charge 0, mass 245.0; SMILES CC(N=C(N=c1cc[nH]cc1)NC#N)C(C)(C)C.O; InChIKey AFJCNBBHEVLGCZ-UHFFFAOYSA-N; KEGG C13729
LY382884 (cpd09559): formula C18H22NO4, charge -1, mass 315.0; SMILES O=C([O-])c1ccc(C[C@H]2CC[C@H]3C[NH2+][C@H](C(=O)[O-])C[C@H]3C2)cc1; InChIKey YVMADKYPKNLVGU-BVUBDWEXSA-M; KEGG C13730
NS-102 (cpd09560): formula C12H11N3O4, charge 0, mass 261.0; SMILES O=Nc1c(O)[nH]c2c3c(c([N+](=O)[O-])cc12)CCCC3; InChIKey SADZJARZJNQZHT-UHFFFAOYSA-N; KEGG C13731
(S)-ATPA (cpd09562): formula C10H15N2O4, charge -1, mass 228.0; SMILES CC(C)(C)c1o[n-]c(=O)c1C[C@H]([NH3+])C(=O)[O-]; InChIKey CAACOSCSTKVYKU-LURJTMIESA-M; KEGG C13733
2-Amino-5-phosphopentanoic acid (cpd09563): formula C5H11NO5P, charge -1, mass 195.0; SMILES [NH3+]C(CCCP(=O)([O-])O)C(=O)[O-]; InChIKey VOROEQBFPPIACJ-UHFFFAOYSA-M; synonyms 2-amino-5-phosphopentanoate; KEGG C13734; MetaCyc CPD-16797
Selfotel (cpd09564): formula C7H13NO5P, charge -1, mass 220.0; SMILES O=C([O-])[C@@H]1C[C@H](CP(=O)([O-])O)CC[NH2+]1; InChIKey LPMRCCNDNGONCD-RITPCOANSA-M; KEGG C13735
Memantine (cpd09565): formula C12H22N, charge 1, mass 180.0; SMILES CC12CC3CC(C)(C1)CC([NH3+])(C3)C2; InChIKey BUGYDGFZZOZRHP-UHFFFAOYSA-O; KEGG C13736
MK801 (cpd09566): formula C16H15N, charge 0, mass 221.0; SMILES C[C@]12N[C@H](Cc3ccccc31)c1ccccc12; InChIKey LBOJYSIDWZQNJS-CVEARBPZSA-N; synonyms Dizocilpine; KEGG C13737